MNXR191800: 3alpha-hydroxysteroid dehydrogenase (Re-specific)

Reaction: NAD(P) + 3alpha-hydroxy-5alpha-pregnan-20-one = NAD(P)H + 5alpha-pregnane-3,20-dione
Not balanced or not checked.
EC numbers: 1.1.1.213 (3alpha-hydroxysteroid dehydrogenase (Re-specific))

The same reaction in each source database:
- MetaCyc RXN66-567: allopregnanolone + NAD(P)+ <= 5alpha-dihydroprogesterone + NAD(P)H + H+
